RIBC2 (RIB43A domain with coiled-coils 2)
Signalling relations curated in SPIKE. Organism: Homo sapiens.

Interacts with: NAA10 (Y2H) [PMID 16189514]; TRAF2 (IP) [PMID 16189514, 16713569]; SARAF (Y2H) [PMID 16169070]; GTPBP3 (IP) [PMID 16189514, 16713569]; KRT15 (IP) [PMID 16189514]; NRBP1 (IP) [PMID 16189514]; TRIM37 (IP) [PMID 16189514, 16713569]; HOOK2 (IP) [PMID 16189514]; USHBP1 (IP) [PMID 16189514, 16713569]; CCDC85B (Y2H) [PMID 16189514]; RPL18A (IP) [PMID 16169070]; TEX11 (IP) [PMID 16713569]; EFEMP2 (IP) [PMID 16189514, 16713569]; BEGAIN (Y2H) [PMID 16189514]; VIM (IP) [PMID 16189514]; RASD1 (Y2H) [PMID 16189514]; PJA1 (IP) [PMID 16169070]; AP2B1 (IP) [PMID 16189514]; GFAP (IP) [PMID 16189514]; TREX1 (IP) [PMID 16189514]; RAD54B (IP) [PMID 16189514]; JUP (IP) [PMID 16189514]; TRIM23 (IP) [PMID 16189514]; MAD1L1 (IP) [PMID 16713569]; MTUS2 (IP) [PMID 16189514]